swap70b (ZFIN:ZDB-GENE-030131-3587)
Organism: Danio rerio
Type: Gene Ontology causal activity model

Annotated activities:
- swap70b acts causally upstream of or within positive regulation of oligodendrocyte differentiation [mutant phenotype: PMID 21875669]
- swap70b acts causally upstream of or within convergent extension [genetic interaction: PMID 24177263]
- swap70b acts causally upstream of or within regulation of exit from mitosis [mutant phenotype: PMID 21875669]
- swap70b acts causally upstream of or within convergent extension involved in axis elongation [genetic interaction: PMID 24177263]
- swap70b acts causally upstream of or within convergent extension involved in gastrulation [mutant phenotype: PMID 24177263]